PHAF1 (chromosome 16 open reading frame 70)
Signalling relations curated in SPIKE. Organism: Homo sapiens.

- Interacts with: ITGB3 [PMID 12606711]; ATXN3 (Y2H) [PMID 16713569, 17145710]